MNXR156172: phosphoethanolamine Lipid A transport via vector periplasm to extracellular

Reaction: Phosphoethanolamine KDO 2 lipid A [side 1] = Periplasmic lipid A binding protein [side 1] + Phosphoethanolamine KDO(2)-lipid (A) [side 2]
Not balanced or not checked. Transport between compartments.
Compounds:
- Phosphoethanolamine KDO 2 lipid A (MNXM1092951; biggM:enlipa_LptA)
- Periplasmic lipid A binding protein (MNXM148424; biggM:LptA)
- Phosphoethanolamine KDO(2)-lipid (A) (MNXM731245; biggM:enlipa), C112H204N3O42P3, charge -4, SMILES CCCCCCCCCCCCCC(=O)OC(CCCCCCCCCCC)CC(=O)OC1C(NC(=O)CC(CCCCCCCCCCC)OC(=O)CCCCCCCCCCC)C(OCC2OC(OP(=O)([O-])O)C(NC(=O)CC(O)CCCCCCCCCCC)C(OC(=O)CC(O)CCCCCCCCCCC)C2O)OC(COC2(C(=O)[O-])CC(OC3(C(=O)[O-])CC(O)C(O)C(C(CO)OP(=O)([O-])OCC[NH3+])O3)C(O)C(C(O)CO)O2)C1OP(=O)([O-])O

The same reaction in each source database:
- BiGG ENLIPAt2ex (phosphoethanolamine Lipid A transport via vector periplasm to extracellular): Phosphoethanolamine KDO(2)-lipid (A) [extracellular] + Periplasmic lipid A binding protein [periplasm] = Phosphoethanolamine KDO 2  lipid  A  C112H202N3O42P3 [periplasm]
